# The Extracellular Metal Oxido-Reductase (EMOR) Family (TC 5.B.5)

Transporter Classification Database family. Class 5: Transmembrane Electron Carriers; subclass 5.B: Transmembrane 1-electron transfer carriers. Superfamily: Transmembrane One Electron Transfer Cytochrome (TM-Cyt) Superfamily.

c-Type cytochromes (c-Cyts) play vital roles in mediating electron transfer (ET) reactions associated with respiration. All c-Cyts possess at least one haem that is covalently bound through amino acid side-chains of the proteins to position and orient the haem moiety and thereby facilitate efficient reactions. The haem moieties are commonly co-ordinated through two thioester bonds to proximal cysteines in the protein, where the signature motif of most c-Cyts is CX2CH (other common motifs include CX3-4CH, CX2CK and A/FX2CH). These motifs with covalently bound haems are the key components used to constitute the haem-containing domains whose functions range from binding of O2 and catalysis to electron transfer and accumulation (Stevens et al., 2004; Rodrigues et al., 2006).

Dissimilatory reduction of metal (e.g. Fe, Mn) (hydr)oxides represents a challenge for microorganisms, as their cell envelopes are impermeable to metal (hydr)oxides that are poorly soluble in water. To overcome this physical barrier, the Gram-negative bacteria Shewanella oneidensis MR-1 and Geobacter sulfurreducens (TC# 5.B.3) have developed electron transfer (ET) strategies that require multihaem c-type cytochromes (c-Cyts) (Shi et al., 2007). In S. oneidensis MR-1, multihaem c-Cyts CymA and MtrA are believed to transfer electrons from the inner membrane quinone/quinol pool through the periplasm to the outer membrane. The type II secretion system translocates decahaem c-Cyts MtrC and OmcA across outer membrane to the surface of bacterial cells where they form a protein complex. The extracellular MtrC and OmcA can directly reduce solid metal (hydr)oxides. Multihaem c-Cyts thus play critical roles in S. oneidensis MR-1- and G. sulfurreducens-mediated dissimilatory reduction of solid metal (hydr)oxides by facilitating ET across the bacterial cell envelope (Shi et al., 2007).

Phototrophic Fe(II)-oxidizing bacteria couple the oxidation of ferrous iron [Fe(II)] to reductive CO2 fixation by using light energy. Rhodopseudomonas palustris TIE-1 has a three-gene operon, designated the pio operon (for phototrophic iron oxidation), that is necessary for phototrophic Fe(II) oxidation. The first gene in the operon, pioA, encodes a c-type cytochrome that is upregulated under Fe(II)-grown conditions. PioA contains a signal sequence and shares homology with MtrA, a decaheme c-type cytochrome from Shewanella oneidensis MR-1 (TC# 5.B.5.1.1). The second gene, pioB, encodes an outer membrane β-barrel protein, a homologue of MtrB from S. oneidensis MR-1. The third gene, pioC, encodes a high potential iron sulfur protein (HiPIP) with a twin-arginine translocation (Tat) signal sequence and is similar to the Fe(II) oxidoreductase (Iro) from Acidithiobacillus ferrooxidans. Like PioA, PioB and PioC appear to be secreted proteins. Deletion of the pio operon results in loss of Fe(II) oxidation activity and growth on Fe(II). Thus, proteins encoded by the pio operon are essential and specific for phototrophic Fe(II) oxidation in R. palustris (Jiao and Newman, 2007).

The autotrophic Sideroxydans lithotrophicus ES-1 can grow by coupling the oxidation of ferrous iron to the reduction of oxygen. Soluble ferrous iron is oxidized at the surface of the cell by an MtoAB porin-cytochrome complex that functions as an electron conduit through the outer membrane. Electrons are then transported to the cytoplasmic membrane where they are used to generate a pmf (for ATP synthesis) and NADH for autotrophic processes such as carbon fixation. As part of the mtoAB gene cluster, S. lithotrophicus also contains the gene mtoD that is proposed to encode a cytochrome c protein. MtoD was chaacteruzed biochemically, biophysicallly, and by x-ray crystallography. MtoD is an 11 kDa monomeric protein containing a single heme that belongs to the class-1 cytochrome c family and had a similar fold to ferricytochrome c552 family. However the MtoD heme is bis-histidine coordinated and is substantially more exposed than the hemes of other family members.

The electron transfer pathway for the Shewanella metal oxidoreductase is:

quinol (cytoplasmic membrane) → CymA (inner membrane, periplasmic side) → MtrA (periplasm) → MtrB (outer membrane) → OmcA/MtrC complex → Fe3+/Mn3+/4+